phomoidride B biosynthetic gene cluster (FunBGCs FBGC00539)

Organism: Talaromyces stipitatus ATCC 10500
Core enzymes: HR-PKS

Genes, in cluster order
- tstA (TSTA_048430; EED15402.1; 2601 aa, -): polyketide synthase TstA. EC 2.3.1.161
- tstO (TSTA_048440; EED15404.1; 587 aa, +): transcription factor TstO
- tstB (TSTA_048450; EED15405.1; 208 aa, -): phosphatidylethanolamine-binding protein-like protein TstB
- tstC (TSTA_048460; EED15406.1; 225 aa, +): ketosteroid isomerase-like protein TstC
- tstD (TSTA_048470; EED15407.1; 554 aa, +): major facilitator superfamily transporter TstD
- tstE (TSTA_048480; EED15408.1; 296 aa, +): methyltransferase TstE
- tstJ (TSTA_048490; EED15409.1; 438 aa, +): citrate synthase-like protein TstJ
- tstI (TSTA_048500; EED15410.1; 491 aa, +): 2-methylcitrate dehydratase TstI. EC 4.2.1.79
- tstN (TSTA_048510; EED15411.1; 198 aa, +): phosphatidylethanolamine-binding protein-like protein TstN
- tstM (TSTA_048520; EED15412.1; 231 aa, -): alpha/beta hydrolase TstM
- tstL (TSTA_048530; EED15413.1; 489 aa, +): major facilitator superfamily transporter TstL
- tstK (TSTA_048540; EED15414.1; 277 aa, -): 2OG-Fe(II)-dependent dioxygenase TstK

References: PMID 36374185, doi:10.1021/jacs.2c09308